Target: OGFOD1
Organism: Homo sapiens
Identifier: Q8N543
Protein name: Prolyl 3-hydroxylase OGFOD1

Regulation collected from pathway and interaction resources:
CDK7 (Cyclin-dependent kinase 7) acts on OGFOD1 [PhosphoSite; PMID 34298635]
Signalling regulators without a cited paper, each acts on OGFOD1: CDK9 [PhosphoSite]
Phosphorylation at Ser256 by CDK7 [PhosphoSite]; CDK9 [PhosphoSite]

Intercellular roles and location: ecm regulator, intracellular